Candidate Homo sapiens genes, from OCR of the figure and alias matching: CASC20, STAT3, MALAT1

Caption: The regulatory roles of lncRNAs in TAM polarization. Macrophages can transform into M1 type or M2 type induced by LPS and IFN-γ or IL-4 or IL-13, respectively, and the two phenotypes can transform mutually. LncRNAscox-2 inhibits proliferation and immune evasion of tumor by inhibiting M2 polarization in macrophages. LncRNA CASC2c suppresses the expression and secretion of FX, which lead to decrease phosphorylation and inactivation of ERK1/2 and AKT in macrophages, resulting repressed M2 polarization and decreased proliferation of tumor cells. Exosomes-derived lncRNA TUC339 promotes M2 polarization by increasing the expression of M2 markers. High expression of lncRNA T-UCR, uc.306 is associated with a higher overall survival, which may involve in promoting M1 polarization. M2 macrophages secreted IL-8 could induce the expression of MALAT1 via inducing STAT3 pathway.
Paper: The emerging role of long non-coding RNAs in tumor-associated macrophages. Dafei Han, et al. J Cancer. 2019;10(26):6738-6746. PMC6856883, Figure 1
Pathway figure: Regulatory roles of lncRNAs in TAM polarization
